Coenzyme A catabolic process 2 (Mouse)
Organism: Mus musculus
Type: Gene Ontology causal activity model
wasDerivedFrom:gomodel:R-HSA-199220[IRI]

Activities:
1. phosphatase activity, enabled by Alpi [sequence orthology: PMID 16742561]
   coenzyme A(4-) => 3'-dephospho-CoA(2-) [PMID 6619987]
   part of: coenzyme A catabolic process (occurs in extracellular region (part of epithelial cell (part of intestine))) [PMID 6619987]

2. pyrophosphatase activity, enabled by Enpp1 [direct assay: PMID 7678057]
   3'-dephospho-CoA(2-) => D-pantetheine 4'-phosphate(2-) [PMID 7678057]
   part of: coenzyme A catabolic process (occurs in extracellular region (part of epithelial cell (part of intestine))) [PMID 7678057]

3. 4'-phosphopantetheine phosphatase activity, enabled by Pank4 [sequence orthology: PMID 35896750]
   D-pantetheine 4'-phosphate(2-) => pantetheine [PMID 35896750]
   part of: coenzyme A catabolic process (occurs in extracellular region (part of epithelial cell (part of intestine))) [PMID 35896750]

4. pantetheine hydrolase activity, enabled by Vnn1 [direct assay: PMID 11042271]
   pantetheine => (R)-pantothenate + cysteaminium [PMID 11042271]
   part of: coenzyme A catabolic process (occurs in extracellular region (part of epithelial cell (part of intestine))) [PMID 11042271]

Gene products: Alpi, Enpp1, Pank4, Vnn1